Automatic matches of the figure's words to Homo sapiens gene names (unchecked): MTOR, BAX, BCL2

Caption: Working model. Diagram illustrating BA-induced autophagy and apoptosis against hepatocellular carcinoma via suppressing PI3K/AKT/mTOR signaling.
Paper: Betulinic acid induces autophagy-mediated apoptosis through suppression of the PI3K/AKT/mTOR signaling pathway and inhibits hepatocellular carcinoma. Weiping Liu, et al. Am J Transl Res. 2019;11(11):6952-6964. PMC6895530, F6
Pathway figure: Working model
